Fur regulon
Clostridiales bacterium 1_7_47_FAA, RegPrecise 3

Biological process: Iron homeostasis
Effector: Iron ion, (Fe2+)
Regulator family: FUR
Regulator locus tag: Cbac1_010100015165, Cbac1_010100004962
Regulog: Fur - Clostridia-3
Regulator type: Transcription factor
Regulation mode: repressor
Size: 8 genes in 4 operons
Method: comparative genomics reconstruction; positions are relative to the first gene's start codon

Regulated operons:
Operon PF10087
  Site: TTTGAAAAACTTTCTCAAA at -167 (score 5)
  PF10087 (Cbac1_010100005502): Uncharacterized protein conserved in bacteria (DUF2325)
Operon PF12672-PF00258
  Site: TTTGAGAAATATTCCCATC at -118 (score 4.6)
  PF12672 (Cbac1_010100027059): Protein of unknown function (DUF3793)
  PF00258 (Cbac1_010100027064): Flavodoxins
Operon feoB-fur-BACPEC_02991
  Site: ATTGATAAATTTTCTCAAT at -42 (score 6.2)
  feoB (Cbac1_010100004967): Ferrous iron transport protein B
  fur (Cbac1_010100004962): Transcriptional regulator for iron transport and metabolism, Fur family
  BACPEC_02991 (Cbac1_010100004957): hypothetical protein
Operon BACPEC_03058-COG2217
  Site: ACTGATATAATTTCTCAAT at -97 (score 5.5)
  BACPEC_03058 (Cbac1_010100004952): hypothetical protein
  COG2217 (Cbac1_010100004947): Cation transporting ATPase
